4-ethylnaphthalen-1-yl-(1-pentylindol-3-yl)methanone
Rattus norvegicus, Comparative Toxicogenomics Database, MeSH C582338

Effects on cell and tissue processes:
- [Dronabinol results in increased chemosensory behavior] which results in increased susceptibility to 4-ethylnaphthalen-1-yl-(1-pentylindol-3-yl)methanone (PMID 26875756)
